Neuroprotective Drug Discovery From Phytochemicals and Metabolites for CNS Viral Infection: A Systems Biology Approach With Clinical and Imaging Validation
Neuroprotective Drug Discovery From Phytochemicals and Metabolites for CNS Viral Infection: A Systems Biology Approach With Clinical and Imaging Validation. Anindita Bhattacharjee, et al. Front Neurosci. 2022;16:917867. PMC9358258, F14

The KEGG pathway of Coronavirus Disease. The critical genes identified with CytoNCA are highlighted, and their role in cytokine storm-mediated neuroinflammation is depicted.

Possible Homo sapiens genes, matched automatically to the figure's text: LAT, REN, IL10, TNF, IRF3, STAT1, JUN
